4-Deoxy-4-thio-alpha-D-digitoxosyl-calicheamicin T0 + 5-Iodo-2,3-dimethoxyorsellinate-[acp] <=> Calicheamicin PsAg + Acyl-carrier protein
KEGG reaction R11419

Equation
4-Deoxy-4-thio-alpha-D-digitoxosyl-calicheamicin T0 + 5-Iodo-2,3-dimethoxyorsellinate-[acp] <=> Calicheamicin PsAg + Acyl-carrier protein

Compounds
  Acyl-carrier protein (C00229, HSR)
  4-Deoxy-4-thio-alpha-D-digitoxosyl-calicheamicin T0 (C21339, C30H38N2O11S4)
  Calicheamicin PsAg (C21340, C40H47IN2O15S4)
  5-Iodo-2,3-dimethoxyorsellinate-[acp] (C21347, C10H10IO4SR)

Substrate-product pairs
  Acyl-carrier protein / 5-Iodo-2,3-dimethoxyorsellinate-[acp] (RC00039)
  4-Deoxy-4-thio-alpha-D-digitoxosyl-calicheamicin T0 / Calicheamicin PsAg (RC03435)

Pathways
  Biosynthesis of enediyne antibiotics (map01059)
  Metabolic pathways (map01100)
  Biosynthesis of secondary metabolites (map01110)

Modules
  Calicheamicin biosynthesis, calicheamicinone => calicheamicin (M00833)

Orthologs
  acyltransferase (calO4, K21261)
